# ZBTB14
Type: protein
Organism: Homo sapiens
Identifier: O43829
Protein name: Zinc finger and BTB domain-containing protein 14

Targets:
- ZBTB14 up-regulates the activity of ZBTB14 by binding. PMID 10080939
- ZBTB14 represses the expression of MYC by transcriptional regulation (indirect). PMID 10080939